Reaction: UDP + sucrose 6(F)-phosphate = UDP-alpha-D-glucose + Beta-D-Fructose 6-phosphate
Not balanced or not checked.
Compounds:
- UDP (MNXM1102128; chebi:58223), C9H11N2O12P2, charge -3, SMILES O=C1C=CN([C@@H]2O[C@H](COP(=O)([O-])OP(=O)([O-])[O-])[C@@H](O)[C@H]2O)C(=O)N1
- sucrose 6(F)-phosphate (MNXM725918; chebi:57723), C12H21O14P, charge -2, SMILES O=P([O-])([O-])OC[C@H]1O[C@@](CO)(O[C@H]2O[C@H](CO)[C@@H](O)[C@H](O)[C@H]2O)[C@@H](O)[C@@H]1O
- UDP-alpha-D-glucose (MNXM1364019; chebi:58885), C15H22N2O17P2, charge -2, SMILES O=C1C=CN([C@@H]2O[C@H](COP(=O)([O-])OP(=O)([O-])O[C@H]3O[C@H](CO)[C@@H](O)[C@H](O)[C@H]3O)[C@@H](O)[C@H]2O)C(=O)N1
- Beta-D-Fructose 6-phosphate (MNXM730218; biggM:f6p_B)

The same reaction in each source database:
- BiGG: H+ + Sucrose 6-phosphate + UDP C9H11N2O12P2 = UDPglucose + Beta-D-Fructose 6-phosphate

Names: UDP-glucose:D-fructose-6-phosphate 2-alpha-D-glucosyltransferase; sucrose-phosphate synthase
EC numbers: 2.4.1.14 (sucrose-phosphate synthase)
Source identifiers: BiGG UFAGT
MetaNetX MNXR152237
